Left side:
- deoxyherqueinone [deoxyherqueinone(1−)]: CHEBI:145874; formula C20H19O6, charge -1; SMILES COC1=C([O-])c2c(O)cc(C)c3c4c(c(O)c(c23)C1=O)C(C)(C)[C@@H](C)O4
- NADPH [NADPH(4−)]: CHEBI:57783; formula C21H26N7O17P3, charge -4; SMILES NC(=O)C1=CN([C@@H]2O[C@H](COP(=O)([O-])OP(=O)([O-])OC[C@H]3O[C@@H](n4cnc5c(N)ncnc54)[C@H](OP(=O)([O-])[O-])[C@@H]3O)[C@@H](O)[C@H]2O)C=CC1
- O2 [dioxygen]: CHEBI:15379; formula O2, charge 0; SMILES O=O
- H(+) [hydron]: CHEBI:15378; formula H, charge 1; SMILES [H+]
Right side:
- herqueinone [herqueinone(1−)]: CHEBI:145876; formula C20H19O7, charge -1; SMILES COc1c([O-])c2c3c(c1O)C(=O)[C@@]1(O)C(=C3C(C)=CC2=O)O[C@H](C)C1(C)C
- NADP(+) [NADP(3−)]: CHEBI:58349; formula C21H25N7O17P3, charge -3; SMILES NC(=O)c1ccc[n+]([C@@H]2O[C@H](COP(=O)([O-])OP(=O)([O-])OC[C@H]3O[C@@H](n4cnc5c(N)ncnc54)[C@H](OP(=O)([O-])[O-])[C@@H]3O)[C@@H](O)[C@H]2O)c1
- H2O [water]: CHEBI:15377; formula H2O, charge 0; SMILES O
Reaction SMILES (left to right): COC1=C([O-])/C2=C(O)/C=C(/C)C3=C2C(=C(O)C2=C3O[C@H](C)C2(C)C)C1=O.NC(=O)C1=CN([C@@H]2O[C@H](COP(=O)([O-])OP(=O)([O-])OC[C@H]3O[C@@H](N4C=NC5=C4N=CN=C5N)[C@H](OP(=O)([O-])[O-])[C@@H]3O)[C@@H](O)[C@H]2O)C=CC1.O=O.[H+]>>COC1=C(O)C2=C3C(=C1[O-])C(=O)/C=C(/C)C3=C1O[C@H](C)C(C)(C)[C@@]1(O)C2=O.NC(=O)C1=CC=C[N+]([C@@H]2O[C@H](COP(=O)([O-])OP(=O)([O-])OC[C@H]3O[C@@H](N4C=NC5=C4N=CN=C5N)[C@H](OP(=O)([O-])[O-])[C@@H]3O)[C@@H](O)[C@H]2O)=C1.[H]O[H]
Status: approved, chemically balanced.

Enzymes curated in Swiss-Prot (1 proteins, 1 organisms):
- Penicillium herquei: phnG, Oxidoreductase phnG (A0A142C7A5; physiological direction left-to-right; experimental; PMID:28240554)

Literature: PMID:28240554

These participants make up RHEA:62668: deoxyherqueinone + NADPH + O2 + H(+) = herqueinone + NADP(+) + H2O
